# ATP-dependent 6-phosphofructokinase (gene PFKA, UniProt P65697, HMDBP13275); also called ATP-PFK, Phosphofructokinase, Phosphohexokinase

Organism: Streptococcus agalactiae 2603V/R
EC: 2.7.1.11
Specific function: Catalyzes the phosphorylation of D-fructose 6-phosphate to fructose 1,6-bisphosphate by ATP, the first committing step of glycolysis.
Domains: PFK (PF00365)

## Pathways
Biosynthesis of amino acids (map01230); Biosynthesis of secondary metabolites (map01110); Carbon metabolism (map01200); Fructose and mannose metabolism (map00051); Galactose metabolism (map00052); glycolysis; Glycolysis / Gluconeogenesis (map00010); Methane metabolism (map00680); Microbial metabolism in diverse environments (map01120); Pentose phosphate pathway (map00030); RNA degradation (map03018)

## Gene Ontology
Biological process: fructose 6-phosphate metabolic process
Cellular component: cytoplasm
Molecular function: metal ion binding; ATP binding; 6-phosphofructokinase activity

## References
PMID 12200547